Protein complexes predicted from mass spectrometry experiments, hu.MAP 3.0, confidence level 1 of 6 (1 is the highest)
Organism: Homo sapiens

Complex 01880.1: TIMP3, CHPF2
Complex 01881.1: GATA2, MPND
Complex 01882.1: PLAC8L1, SPRY2, ZDHHC13, ZDHHC17, SPRY4, PLSCR4, DNAJC5B
Complex 01883.1: CCSER2, ANKRD26
Complex 01884.1: STAC2, STAC
Complex 01885.1: RBM10, AGGF1
Complex 01886.1: BMAL1, CLOCK, PDE6B, BMAL2, NPAS2, CIPC
Complex 01887.1: TCEAL5, TCEAL3
Complex 01888.1: DCDC2B, FAT3
Complex 01889.1: RBMS3, MALSU1, MRM3
Complex 01890.1: STK11, STRADA, STRADB, CAB39
Complex 01891.1: COL8A2, COL4A6
Complex 01892.1: HADH, PHF7, HINT2
Complex 01893.1: GNMT, LACRT
Complex 01894.1: FNTB, DGKZ, NAP1L4
Complex 01895.1: A6NDJ8, RAB34, RAB5A, GDI1, RAB9A, RAB8A, RAB4B, RAB10, RAB14, RAB1A, RAB31, RAB33A, RAB12, RAB24, RAB33B, RAB6C, RAB1B, RAB6B, RAB22A
Complex 01896.1: BTNL3, RNF44
Complex 01897.1: PPM1J, PPM1H
Complex 01898.1: ABCA7, FNDC3A
Complex 01899.1: RAPGEF3, ATP6V1B1, ATP6V1B2, ATP6V1E1, ATP6V1C2, NCOA7, ATP6V1E2, ROGDI, TBC1D24, DMXL1, WDR7
Complex 01900.1: TMEM45A, KCTD5
Complex 01901.1: ELL2, CCNT1, CCNT2, MLLT3, CDK9, AFF1, MLLT1, EAF2, AFF4
Complex 01902.1: PRSS48, A4GNT
Complex 01903.1: RRAGB, RRAGD
Complex 01904.1: E2F6, TCF19
Complex 01905.1: FAM219B, DPH1
Complex 01906.1: VPS33B, VIPAS39
Complex 01907.1: PNPLA4, PPCS
Complex 01908.1: KIF20A, TPR, MAD2L1BP, EPM2AIP1, PYROXD1, MAD1L1
Complex 01909.1: PAFAH1B1, PAFAH1B2, PAFAH1B3
Complex 01910.1: CNTNAP5, CNTNAP4
Complex 01911.1: EEF1A1, EEF1A2, TTLL12, BRSK2, EEF1AKMT1, PBDC1
Complex 01912.1: HIRA, UBN2, UBN1, CABIN1
Complex 01913.1: BZW1, PRRT2, FASTKD4, PGAP3, FRRS1L
Complex 01914.1: NRAS, KRAS, RIN1
Complex 01915.1: AGFG2, AGFG1
Complex 01916.1: CASP4, CASP5
Complex 01917.1: ENSA, XPA
Complex 01918.1: POR, LRRC59, SRPRB
Complex 01919.1: CCSER1, C1orf115, SMYD2
